UBE2F: pathway-derived functional interactions
Reactome functional interaction network. Organism: Homo sapiens.

UBE2F is functionally linked, without direction, to [same complex, shared input] ANKRD9, ASB1, ASB10, ASB11, ASB12, ASB13, ASB14, ASB15, ASB16, ASB17, ASB18, ASB2, ASB3, ASB4, ASB5, ASB6, ASB7, ASB8, ASB9, CCDC22, CISH, COMMD1, CUL5, DCUN1D1, ELOB, ELOC, LRRC41, NAE1, NEDD8, NEURL2, RNF7, SOCS2, SOCS3, SOCS5, SOCS6, SPSB1, SPSB2, SPSB3, SPSB4, TULP4, UBA3, WSB1, WSB2.